A drug group

[Class]
Cardiovascular agent
DG01703  Cardiotonic
DG01702  Phenethylamine cardiotonic
DG01699  Catecholamine cardiotonic

Name of this drug group: Octopamine
KEGG drug group DG00225

[Members]
C04227  Octopamine
D00178  Octopamine hydrochloride (JAN)

[Comment]
ATC code: C01CA18
